TRAF7: innate immunity interactions
Curated in InnateDB. Organism: Homo sapiens.

TRAF7 interacts with RIPK4 (physical association). anti tag coimmunoprecipitation, epithelial cell, embryonic kidney cell line, PMID 21903422; affinity chromatography technology, PMID 21903422
TRAF7 physically interacts with Map3k3 (physical interaction). tandem affinity purification, kidney cell line, PMID 18206350